Relations of Homo sapiens IGLJ3 in Comparative Toxicogenomics Database, through Pathway Commons
This database curates links between chemicals and genes. Its gene-to-gene pairs are inferred by rule, often only because both genes are linked to the same chemical, so the cited papers may not show a direct effect.

IGLJ3 is affected by 17beta-estradiol [PMID 17404688]; CGP 52608 [PMID 28238834]; Vitamin E [PMID 19244175]; cadmium atom [PMID 24376830]; fragrance [PMID 24768652]; ibuprofen [PMID 17070997]; progesterone [PMID 17404688].
IGLJ3 is in a complex with RORA.